Chang2010_Reduced_Kidney_FBA (BioModels MODEL1011080004): R Group Synthesis
Organism: Homo sapiens
6 reactions.

- R total + CoA ⇌ R total Coenzyme A in the cytoplasm. Rgroupcoenzymealigase, no gene assigned.
- R total Coenzyme A ⇌ Palmitoyl-CoA (n-C16:0CoA) in the cytoplasm. Rgrouptopalmitateconversion, no gene assigned.
- Palmitoyl-CoA (n-C16:0CoA) → R group 1 Coenzyme A homo sapiens in the cytoplasm. Rgroupartificialflux, no gene assigned.
- R group 1 Coenzyme A homo sapiens → R total Coenzyme A in the cytoplasm. Rtotalflux, no gene assigned.
- FADH2 [mitochondrion] + trans-Hexadec-2-enoyl-CoA [cytoplasm] → R group 6 Coenzyme A homo sapiens [cytoplasm] + FAD [mitochondrion]. Rgroupartificialflux, no gene assigned.
- R group 6 Coenzyme A homo sapiens → R total Coenzyme A in the cytoplasm. Rtotalflux, no gene assigned.